Carbon-13 labelling patterns after administration of 1-13C glucose: When the first carbon of glucose (C1) is 13C, the resulting pyruvate maintains the 13C as the third carbon (C3)
Glucose metabolism following human traumatic brain injury: methods of assessment and pathophysiological findings. Ibrahim Jalloh, et al. Metab Brain Dis. 2015;30(3):615-632. PMC4555200, Fig. 5

Carbon-13 labelling patterns after administration of 1-13C glucose: When the first carbon of glucose (C1) is 13C, the resulting pyruvate maintains the 13C as the third carbon (C3). Glycolysis converts one molecule of glucose into two molecules of pyruvate and so only one of the two 3-carbon chain length pyruvate molecules will contain 13C. Pyruvate can be converted to lactate, by the action of lactate dehydrogenase. Alternatively, through the action of pyruvate dehydrogenase on pyruvate, acetyl-CoA is produced containing just a 2-carbon backbone with one of the carbons (C1, the carboxylate carbon of pyruvate) lost as carbon dioxide. The 2 carbons of acetyl-CoA are then condensed with oxaloacetate and continue in the TCA cycle, ultimately emerging as amino acid spin-offs or as carbon dioxide. The main products identifiable with NMR (in animal brain tissue extracts ex vivo) or MRS (in human or animal brain in vivo) include glutamine, glutamate, GABA and aspartate. The C1 of a glucose molecule will become the C4 of glutamate and glutamine on the first turn of the TCA cycle. Subsequent turns of the TCA cycle will result in the 13C label shifting to the C3 or C2 of glutamate and glutamine. Hence, it is possible to determine, through the relative enrichment of the C4, C3, or C2 carbons, the proportion of glutamate or glutamine produced on the first turn of the TCA and subsequent cycles. In this way, 13C-NMR provides a convenient way to study the transformation of the carbon skeleton that takes place during the metabolism of glucose. The relative proportions of 13C incorporation at the different carbon positions of the relevant metabolites have been used in numerous studies to compare pathway activities. This schematic diagram is based on results obtained with singly labelled substrates, by Gallagher et al. (), Tyson et al. () and Sampol et al. () Abbreviations: PDH pyruvate dehydrogenase, PC, pyruvate carboxylase, ME malic enzyme
